NRF2 activation in healthy and cancer cells
Therapeutic Targeting of the NRF2 Signaling Pathway in Cancer. Pelin Telkoparan-Akillilar, et al. Molecules. 2021 Mar;26(5):1417. PMC7961421, F2

NRF2 activation in healthy and cancer cells. (A) In healthy cell, under normal conditions NRF2 level is inhibited by KEAP1-mediated proteasomal degradation; under stress conditions, NRF2 dissociates from KEAP1, accumulates in nucleus and activates cytoprotective gene expression. (B) In cancer cells, different molecular mechanisms cause constitutive NRF2 activation that results in drug resistance, stress adaptation, cells proliferation, and activation of metabolic reprogramming and induces expression of genes related to tumor progression. NRF2, nuclear factor erythroid 2-related factor 2; KEAP1, Kelch-like ECH-associated protein 1; MAF, small musculoaponeurotic fibrosarcoma protein; Pol II; RNA polymerase II; ARE: antioxidant response element.
